Organism: Campylobacter jejuni subsp. jejuni serotype O:23/36 (strain 81-176)

Member: Phosphomethylpyrimidine synthase, gene thiC (CJJ81176_0478), UniProt A1VYG9, EC 4.1.99.17
  5-amino-1-(5-phospho-beta-D-ribosyl)imidazole + S-adenosyl-L-methionine = 4-amino-2-methyl-5-(phosphooxymethyl)pyrimidine + CO + 5'-deoxyadenosine + formate + L-methionine + 3 H(+) [RHEA:24840]
  Cofactors: [4Fe-4S] cluster
  Evidence for the pathway: by sequence model
Member: Thiazole synthase, gene thiG (CJJ81176_1066), UniProt A1W035, EC 2.8.1.10
  [ThiS sulfur-carrier protein]-C-terminal-Gly-aminoethanethioate + 2-iminoacetate + 1-deoxy-D-xylulose 5-phosphate = [ThiS sulfur-carrier protein]-C-terminal Gly-Gly + 2-[(2R,5Z)-2-carboxy-4-methylthiazol-5(2H)-ylidene]ethyl phosphate + 2 H2O + H(+) [RHEA:26297]
  Location: Cytoplasm
  Evidence for the pathway: by sequence model

Sub-pathway: thiamine phosphate from 4-amino-2-methyl-5-diphosphomethylpyrimidine and 4-methyl-5-(2-phosphoethyl)-thiazole
Step 1 of 1: Thiamine-phosphate synthase, gene thiE (CJJ81176_1099), UniProt A1W068, EC 2.5.1.3
  2-[(2R,5Z)-2-carboxy-4-methylthiazol-5(2H)-ylidene]ethyl phosphate + 4-amino-2-methyl-5-(diphosphooxymethyl)pyrimidine + 2 H(+) = thiamine phosphate + CO2 + diphosphate [RHEA:47844]
  2-(2-carboxy-4-methylthiazol-5-yl)ethyl phosphate + 4-amino-2-methyl-5-(diphosphooxymethyl)pyrimidine + 2 H(+) = thiamine phosphate + CO2 + diphosphate [RHEA:47848]
  4-methyl-5-(2-phosphooxyethyl)-thiazole + 4-amino-2-methyl-5-(diphosphooxymethyl)pyrimidine + H(+) = thiamine phosphate + diphosphate [RHEA:22328]
  Cofactors: Mg(2+)
  Evidence for the pathway: by sequence model

Pathway: thiamine diphosphate biosynthesis (cofactor biosynthesis) in Campylobacter jejuni subsp. jejuni serotype O:23/36 (strain 81-176).
